MAP4: innate immunity interactions
Curated in InnateDB. Organism: Homo sapiens.

- ERBB2IP physically interacts with MAP4 (physical interaction). peptide array, PMID 15123239; unspecified method, PMID 15123239
- ISG15 interacts with MAP4 (physical association). affinity chromatography technology, PMID 16009940; unspecified method, epithelial cell, cervical cancer cell line, PMID 16009940
- MAP4 interacts with EGR1 (physical association; MAP4 dna). chromatin immunoprecipitation assay, prostate cancer cell line, PMID 19032775
- MAP4 physically interacts with SNTA1 (physical interaction). peptide array, PMID 15123239; unspecified method, PMID 15123239
- PLCG1 interacts with MAP4 (physical association). peptide array, PMID 17474147
- RORA interacts with MAP4 (physical association). two hybrid, PMID 15604093